Automatic matches of the figure's words to Homo sapiens gene names (unchecked): PLP2, MAVS, TRAF6, TRAF3, CGAS, IRF3, IRF7, TBK1, ISG15
Automatic matches of the figure's words to Mus musculus gene names (unchecked): Plp2, Mavs, Traf6, Traf3, Cgas, Irf3, Irf7, Tbk1, Isg15

Caption: Activation of the innate immune response and the effect of domestic and poultry viral deubiquitinases (DUBs) on it. White boxes represent the cytoplasmic receptors RIG-I, MDA5, and cGAS that can sense viral RNA or DNA via adaptor proteins MAVs or STING (light gray boxes), which in turn activate kinase complexes (dark gray boxes). Ultimately, transcription factors IRF3, IRF7, p50, and p65 (black boxes) are activated and translocate to the nuclease to induce the transcription of type I IFNs and pro-inflammatory cytokines. Differently linked polyUb chains involved in the activation of the innate immune response are represented by different colored chain balls. Dashed boxes placed next to innate immune signaling factors contain viral DUBs that remove ubiquitin chains from these specific targets. DUBs placed below the type I IFN or nuclear factor kappa-B (NF-κB) pathway (inducing the expressing of pro-inflammatory cytokines) interfere with these pathways without knowing their exact substrate(s). Viral DUBs having deISGylating activity are shown in italic. The abbreviations used are: vRNA, viral RNA; vDNA, viral DNA; MDA5, melanoma differentiation-associated factor 5; RIG-I, retinoic acid-inducible gene I; MAVs, mitochondrial antiviral signaling protein; TRAF3, tumor necrosis factor receptor-associated factor 3; TRAF6, tumor necrosis factor receptor-associated factor 6; TAK, transforming growth factor-β-activated protein kinase; IKKα, inhibitor of nuclear factor-kappa B (NF-κB) kinase α; IKKβ, inhibitor of nuclear factor-kappa B kinase β; IKKγ, inhibitor of nuclear factor-kappa B kinase γ; IκBα, inhibitor of NF-κB α; P50, NF-κB P50; P65, NF-κB P65; cGAS, cyclic-GMP-AMP (cGAMP) synthase; cGAMP, cyclic guanosine monophosphate-adenosine monophosphate; STING, stimulator of interferon genes; IKKε, inhibitor of nuclear factor-kappa B kinase ε; TBK1, TRAF family member-associated NF-κB activator-binding kinase 1; IRF3, interferon regulatory factor 3; IRF7, interferon regulatory factor 7; IFNs, interferons; ISG, interferon-stimulated gene; ISG15, interferon-stimulated gene 15; polyUb, polyubiquitin; EAV, equine arteritis virus; IBV, infectious bronchitis virus; PEDV, porcine epidemic diarrhea virus; FMDV, foot-and-mouth disease virus; PRRSV, porcine reproductive and respiratory syndrome virus; PLP, papain-like protease; Lpro, leader proteinase; OTU, ovarian tumor domain-containing protease.
Paper: Viral deubiquitinases and innate antiviral immune response in livestock and poultry. Zhengxuan ZHOU, et al. J Vet Med Sci. 2022 Jan;84(1):102-113. PMC8810313, F1
Pathway figure: Viral deubiquitinases and innate antiviral immune response in livestock and poultry
